MNXR150878: alpha-copaene synthase

Reaction: diphosphate + alpha-copaene = (2E,6E)-farnesyl diphosphate
Mass and charge balanced.
Compounds:
- diphosphate (MNXM11; chebi:33019), HO7P2, charge -3, SMILES [H]OP(=O)([O-])OP(=O)([O-])[O-]
- alpha-copaene (MNXM735801; metacycM:CPD-8234), C15H24, charge 0, SMILES CC1=CC[C@H]2[C@@H]3C(C(C)C)CC[C@@]2(C)C13
- (2E,6E)-farnesyl diphosphate (MNXM1363833; chebi:175763), C15H25O7P2, charge -3, SMILES CC(C)=CCC/C(C)=C/CC/C(C)=C/COP(=O)([O-])OP(=O)([O-])[O-]
EC numbers: 4.2.3.-; 4.2.3.133 (alpha-copaene synthase)

The same reaction in each source database:
- MetaCyc RXN-8416: (2E,6E)-farnesyl diphosphate => alpha-copaene + diphosphate
- ModelSEED rxn24910 (alpha-copaene synthase; (2E,6E)-farnesyl-diphosphate diphosphate-lyase (cyclizing, alpha-copaene-forming); RXN-8416.c): Farnesyldiphosphate = PPi + H+ + Copaene
